Pathway figure: Biosynthetic pathway of DHN-melanin in brown and black fungi
Paper: The Developmentally Regulated alb1 Gene of Aspergillus fumigatus: Its Role in Modulation of Conidial Morphology and Virulence. Huei-Fung Tsai, et al. J Bacteriol. 1998 Jun;180(12):3031-3038. PMC107801, F1

Caption: Biosynthetic pathway of DHN-melanin in brown and black fungi. [H], a reduction step; [O], an oxidation step; −H2O, a dehydration step; Tc, a reduction step which can be inhibited by the fungicide tricyclazole.
